CHRNG: pathway-derived functional interactions
Reactome functional interaction network. Organism: Homo sapiens.

CHRNG is functionally linked, without direction, to [same complex] AGRN, CHRNA3, CHRNB4, MUSK, RAPSN.
CHRNG is functionally linked, without direction, to [same reaction] JAK2.